G-protein-based two-hybrid systems
Diversity in Genetic In Vivo Methods for Protein-Protein Interaction Studies: from the Yeast Two-Hybrid System to the Mammalian Split-Luciferase System. Bram Stynen, et al. Microbiol Mol Biol Rev. 2012 Jun;76(2):331-382. PMC3372256, Fig 5

G-protein-based two-hybrid systems. (A) Sos recruitment system (). A chimeric protein of bait X with hSos is recruited to the plasma membrane upon interaction of X with a membrane protein (Y). Subsequent GDP-GTP exchange of Ras by membrane-localized hSos enables cell growth by virtue of Ras activity in a temperature-sensitive cdc25-2 background strain. (B) Ras recruitment system (). Similar to the case in the Sos recruitment system, a membrane-bound prey protein Y that interacts with bait X, fused to mammalian Ras (mRas), will bring mRas to the membrane, where it can activate its downstream target adenylate cyclase to establish cell growth at a restrictive temperature (36°C) in a cdc25-2 background strain. (C) G protein fusion system (). Association of the γ (Ste18) and β pheromone G protein subunits is required for a response to the addition of pheromones. Strong interaction of a membrane bait protein (X) with the prey protein Y, in fusion with Ste18 (Gγ), pulls Gγ away from Gβ. This dissociation hinders the pheromone response in a ste18 strain, which can be detected by growth in the presence of α pheromone (halo assay) or by the lack of gene expression of reporters under the control of pheromone-responsive elements (PREs). (D) Gγ recruitment system (). Interaction between a membrane-bound prey protein (Y) and a bait protein (X), fused to Gγ lacking a membrane attachment sequence, unites the G protein β and γ subunits to induce the pheromone pathway after addition of α pheromone. Readouts are reporter genes regulated by PREs or the observation of growth in a mating assay with a ste18 strain.
